# Daci_0595 regulon

Organism: Comamonas testosteroni KF-1
Source: RegPrecise 3
Regulator type: Transcription factor
Size: 3 genes in 2 operons
Method: comparative genomics reconstruction; positions are relative to the first gene's start codon

Regulated operons:
- COG1167-phzF. Site: GAACTGTATTG-(10)-CAATACAGAAG-(15)-TGTCTGTATAG-(0)-GTACTGTAATG at -369 (score 15). Genes: COG1167 (CtesDRAFT_4335): Aspartate aminotransferase (AspB-4) (EC 2.6.1.1); phzF (CtesDRAFT_4334): Phenazine biosynthesis protein PhzF.
- PF01810. Site: AAAGTGTCAGG-(10)-CAGGCCAGCTC-(15)-AAAGTGTACCG-(0)-ATAGTGTACTG at -121 (score 17.6). Genes: PF01810 (CtesDRAFT_1190): Transporter, LysE family.

Biological process: Metabolite transport
Regulator family: GntR/MocR
Regulator locus tag: CtesDRAFT_1191, CtesDRAFT_4336
Regulog: Daci_0595 - Comamonadaceae
